Pathway figure: Chronic Over-Expression of Heat Shock Protein 27 Attenuates Atherogenesis and Enhances Plaque Remodeling: A Combined Histological and Mechanical Assessment of Aortic Lesions
Paper: Chronic Over-Expression of Heat Shock Protein 27 Attenuates Atherogenesis and Enhances Plaque Remodeling: A Combined Histological and Mechanical Assessment of Aortic Lesions. Charles M. Cuerrier, et al. PLoS One. 2013;8(2):e55867. PMC3567023, F7

Caption: In response to estrogenic stimulation or to atherogenic stress induced by elevated serum cholesterol levels, HSP27 is released into the extracellular space via an exosomal pathway. Once available in the extracellular space, HSP27 may alter gene transcription in target cells (e.g., vascular smooth muscle cells or monocyte/macrophages). Shown here is HSP27-induced activation of NF-κB, resulting in candidate genes expression and the altering of scavenger receptor-A (SR-A) expression, thereby reducing cholesterol uptake and foam cell formation. The search for a putative HSP27 cell surface receptor is ongoing.
